NEK2: pathway-derived functional interactions
Reactome functional interaction network. Organism: Homo sapiens.

NEK2 acts on [catalysis, same complex, shared input] RPS27A, UBA52, UBB, UBC.
NEK2 acts on [catalysis] RAB8A.
NEK2 is acted on by [activation] SEPTIN2.
NEK2 is acted on by [catalysis, same complex, shared input] PLK1.
NEK2 is functionally linked, without direction, to [same complex, shared input] AHI1, AJUBA, ANAPC1, ANAPC10, ANAPC11, ANAPC15, ANAPC16, ANAPC2, ANAPC4, ANAPC5, ANAPC7, B9D1, B9D2, BORA, BUB1B, BUB3, C2CD3, CC2D2A, CDC16, CDC20, CDC23, CDC26, CDC27, CEP164, CEP83, CEP89, FBF1, HMMR, MAD2L1, MARK4, MKS1, MZT1, MZT2A, MZT2B, NEDD1, NME7, NPHP1, NPHP4, NUMA1, RAB11A, RAB3IP, RPGRIP1L, SCLT1, TCTN1, TCTN2, TCTN3, TMEM216, TMEM67, TPX2, TTBK2, TUBG1, TUBG2, TUBGCP2, TUBGCP3, TUBGCP4, TUBGCP5, TUBGCP6, UBE2C, UBE2D1, UBE2E1, UBE2S.
NEK2 is functionally linked, without direction, to [same complex] ACTR1A, AKAP9, ALMS1, AURKA, CCP110, CDK1, CDK5RAP2, CEP131, CEP135, CEP152, CEP162, CEP192, CEP250, CEP290, CEP41, CEP43, CEP57, CEP63, CEP70, CEP72, CEP76, CEP78, CEP97, CETN2, CKAP5, CLASP1, CNTRL, CPAP, CSNK1D, CSNK1E, DCTN1, DCTN2, DCTN3, DYNC1H1, DYNC1I2, DYNLL1, HAUS1, HAUS2, HAUS3, HAUS4, HAUS5, HAUS6, HAUS7, HAUS8, HSP90AA1, IQCB1, KIF24, MAPRE1, NDE1, NINL, ODF2, OFD1, PAFAH1B1, PCM1, PCNT, PLK4, PPP2R1A, PRKACA, PRKAR2B, SDCCAG8, SFI1, SSNA1, TUBA1A, TUBA4A, TUBB, TUBB4A, TUBB4B, YWHAE, YWHAG.